Resveratrol
Caenorhabditis elegans, Comparative Toxicogenomics Database, MeSH D000077185

Resveratrol results in increased expression of mRNA:
- abu-11, abu-15, abu-2, abu-3, abu-5, abu-6, abu-7, abu-8, cyp-13A6, pqn-54, pqn-76, pqn-78, pqn-91, ule-3 (PMID 16256736)
- hsp-16.1, sod-3 (PMID 28503972)

Resveratrol results in increased expression of protein:
- sod-3 (PMID 28503972)

Interactions in context:
- Resveratrol inhibits the reaction [GAS-1 gene mutant form results in decreased abundance of NAD] (PMID 25744875)
- SIR-2.1 gene mutant form results in decreased susceptibility to Resveratrol (PMID 28503972)

Effects on cell and tissue processes:
- DAF-16 protein affects the reaction [Resveratrol affects determination of adult lifespan] (PMID 19995983)
- INF-1 protein affects the reaction [Resveratrol affects determination of adult lifespan] (PMID 19995983)
- Resveratrol affects determination of adult lifespan (PMID 19995983)
- Resveratrol affects determination of adult lifespan, in Tissues (PMID 28503972)
- [Resveratrol affects determination of adult lifespan] which results in decreased multicellular organism aging, in Tissues (PMID 28503972)
- Resveratrol inhibits the reaction [Paraquat affects determination of adult lifespan], in Tissues (PMID 28503972)
- Resveratrol inhibits the reaction [[Paraquat affects determination of adult lifespan] which results in increased multicellular organism aging], in Tissues (PMID 28503972)
- SIR-2.1 gene mutant form inhibits the reaction [Resveratrol affects determination of adult lifespan], in Tissues (PMID 28503972)
- SIR-2.1 gene mutant form inhibits the reaction [[Resveratrol affects determination of adult lifespan] which results in decreased multicellular organism aging], in Tissues (PMID 28503972)
- SIR-2.1 gene mutant form inhibits the reaction [Resveratrol inhibits the reaction [Paraquat affects determination of adult lifespan]], in Tissues (PMID 28503972)
- SIR-2.1 gene mutant form inhibits the reaction [Resveratrol inhibits the reaction [[Paraquat affects determination of adult lifespan] which results in increased multicellular organism aging]], in Tissues (PMID 28503972)
- Resveratrol results in increased heat acclimation, in Tissues (PMID 28503972)
- SIR-2.1 gene mutant form inhibits the reaction [Resveratrol results in increased heat acclimation], in Tissues (PMID 28503972)
- Resveratrol inhibits the reaction [GAS-1 gene mutant form affects L-serine metabolic process] (PMID 25744875)
- Resveratrol inhibits the reaction [GAS-1 gene mutant form affects NADH metabolic process] (PMID 25744875)
- Resveratrol inhibits the reaction [GAS-1 gene mutant form affects NAD metabolic process] (PMID 25744875)
- Resveratrol results in increased oviposition, in Tissues (PMID 28503972)
- Resveratrol results in increased oviposition, in Ovum (PMID 28503972)
- Resveratrol results in decreased pigment metabolic process involved in pigment accumulation, in Tissues (PMID 28503972)
- [Resveratrol results in decreased pigment metabolic process involved in pigment accumulation] which results in decreased abundance of Lipofuscin, in Tissues (PMID 28503972)
- Resveratrol results in increased positive regulation of protein import into nucleus, in Tissues (PMID 28503972)
- [Resveratrol results in increased positive regulation of protein import into nucleus] which affects the localization of DAF-16 protein, in Tissues (PMID 28503972)
- Resveratrol inhibits the reaction [GAS-1 gene mutant form affects regulation of mitochondrial membrane potential] (PMID 25744875)
- Resveratrol inhibits the reaction [GAS-1 gene mutant form affects tyrosine metabolic process] (PMID 25744875)
